Regulator: FGG
Type: protein
Organism: Homo sapiens
Identifier: P02679
Protein name: Fibrinogen gamma chain

Targets:
FGG up-regulates Platelet_aggregation (phenotype) (indirect). PMID 16418530
FGG down-regulates the activity of FN1 by binding. PMID 2243140
FGG down-regulates the activity of VTN by binding. PMID 2243140
FGG down-regulates the activity of VWF by binding. PMID 2243140
FGG is a component of Fibrinogen (complex). PMID 25427968